Organism: Arabidopsis thaliana
EC: 1.14.11.-

## Function
Key oxidase enzyme in the biosynthesis of gibberellin that catalyzes the conversion of GA12 and GA53 to GA9 and GA20 respectively, via a three-step oxidation at C-20 of the GA skeleton.

## Reactions catalysed
Gibberellin A12 => gibberellin A15
gibberellin A15 => gibberellin A24
Gibberellin A53 => Gibberellin A44
Gibberellin A44 => Gibberellin A19
gibberellin A24 => gibberellin A9
Gibberellin A19 => gibberellin A20

Enzyme or complex: Gibberellin 20 oxidase 4 (GA20OX4, UniProt Q9C955)